Organism: Escherichia coli O45:K1 (strain S88 / ExPEC)

Sub-pathway: alpha-ribazole from 5,6-dimethylbenzimidazole
Step 1 of 2: Nicotinate-nucleotide--dimethylbenzimidazole phosphoribosyltransferase, gene cobT (ECS88_2056), UniProt B7MDB7, EC 2.4.2.21
  5,6-dimethylbenzimidazole + nicotinate beta-D-ribonucleotide = alpha-ribazole 5'-phosphate + nicotinate + H(+) [RHEA:11196]
  Evidence for the pathway: by sequence model

Pathway: alpha-ribazole biosynthesis (nucleoside biosynthesis) in Escherichia coli O45:K1 (strain S88 / ExPEC).
